# CMTM6
Organism: Homo sapiens
Identifier: Q9NX76
Protein name: CKLF-like MARVEL transmembrane domain-containing protein 6

Regulation collected from pathway and interaction resources:
1. FOXP3 (Forkhead box protein P3) regulates transcription of CMTM6 [HTRIdb; PMID 20554955]
2. Binding partners, no direction known: CD40 [HINT, HuRI, IntAct; PMID 33961781, 32296183]

Intercellular roles and location: intracellular, plasma membrane, receptor, transmembrane